Type: protein
Organism: Homo sapiens

Curated causal relations that act on it:
- AUTS2 (Autism susceptibility gene 2 protein) up-regulates the activity of [this protein] by binding.
  Evidence (PMID 25533347; Mus musculus, N1E-115 cell): Mutations in the Autism susceptibility candidate 2 gene (AUTS2), whose protein is believed to act in neuronal cell nuclei, have been associated with multiple psychiatric illnesses, including autism spectrum disorders, intellectual disability, and schizophrenia. Here we show that cytoplasmic AUTS2 is involved in the regulation of the cytoskeleton and neural development. AUTS2 activates Rac1 to induce lamellipodia but downregulates Cdc42 to suppress filopodia. Our loss-of-function and rescue experiments show that a cytoplasmic AUTS2-Rac1 pathway is involved in cortical neuronal migration and neuritogenesis in the developing brain. These results suggest that FL-AUTS2 can activate Rac1 via interaction with P-Rex1 and the Elmo2/Dock180 complex to regulate actin dynamics in N1E-115 cells.
- PPP1CA (Serine/threonine-protein phosphatase PP1-alpha catalytic subunit) up-regulates the activity of [this protein] by dephosphorylation at Ser1165 (DSGHDTMsYRDSYSE), Ser1001 (IRFGRKPsLIGLDPE), Ser834 (LSLGPRLsLCEDSPM).
  Evidence (PMID 22242915; Homo sapiens): MS analysis of wild-type P-Rex1 and a PP1α-binding-deficient mutant revealed that endogenous PP1α dephosphorylates P-Rex1 on at least three residues, Ser834, Ser1001 and Ser1165. The phosphatase activity of PP1α is required for P-Rex1 activation.

Regulated entity: PREX1
Identifier: Q8TCU6
Protein name: Phosphatidylinositol 3,4,5-trisphosphate-dependent Rac exchanger 1 protein